Ybey (MGI:MGI:2656825)
Organism: Mus musculus
Type: Gene Ontology causal activity model

Other statements:
- Ybey (located in mitochondrion) [high throughput direct assay: PMID 18614015]